Type: protein
Organism: Homo sapiens

Targets:
[this protein] up-regulates the activity of GLS by binding. PMID 30910998
[this protein] up-regulates the activity of G6PD by catalytic activity. PMID 27113762
[this protein] up-regulates the activity of IDH2 by catalytic activity. PMID 27113762
[this protein] down-regulates the activity of ACOX1 by catalytic activity. PMID 29491006
[this protein] up-regulates the activity of LDHB by deacetylation at Lys329. PMID 34929314
[this protein] up-regulates the activity of CPS1 by post translational modification. PMID 24703693
[this protein] up-regulates the activity of HMGCS2 by post translational modification at Lys310, Lys83. PMID 24315375
[this protein] down-regulates the activity of SHMT2 by post translational modification at Lys280. PMID 34929314
[this protein] increases the expression of BECN1 by transcriptional regulation (indirect). PMID 31608237
[this protein] increases the expression of NFE2L2 by transcriptional regulation (indirect). PMID 31815138
[this protein] increases the expression of SIRT3 by transcriptional regulation (indirect). PMID 31608237

Regulator: SIRT5
Identifier: Q9NXA8
Protein name: NAD-dependent protein deacylase sirtuin-5, mitochondrial